Caption: Mechanism of the protective effect of daidzein in Con A-induced liver injury. Daidzein regulates Nrf2 signaling and Bax and Bcl-2 expression via the PI3K/Akt/GSK-3β pathway, thereby reducing the oxidative stress response and hepatocyte apoptosis, which eventually alleviates liver damage in Con A-induced hepatitis.
Paper: Daidzein ameliorated concanavalin A-induced liver injury through the Akt/GSK-3β/Nrf2 pathway in mice. Shang-Lin Li, et al. Ann Transl Med. 2021 Aug;9(15):1228. PMC8421986, F7
Pathway figure: Daidzein ameliorated concanavalin A-induced liver injury through the Akt/GSK-3B/Nrf2 pathway in mice
